Reaction: NADP(+) (MNXM5) + 5-Oxoavermectin "2b" aglycone (MNXM6937) + H2O (WATER) = 6,8a-Seco-6,8a-deoxy-5-oxoavermectin''2b''aglycone (MNXM6946) + O2 (MNXM735438) + NADPH (MNXM738702)
Not balanced or not checked.
Compounds:
- NADP(+) (MNXM5; chebi:58349), C21H25N7O17P3, charge -3, SMILES NC(=O)C1=CC=C[N+]([C@@H]2O[C@H](COP(=O)([O-])OP(=O)([O-])OC[C@H]3O[C@@H](N4C=NC5=C4N=CN=C5N)[C@H](OP(=O)([O-])[O-])[C@@H]3O)[C@@H](O)[C@H]2O)=C1
- 5-Oxoavermectin "2b" aglycone (MNXM6937; chebi:138812), C33H46O9, charge 0, SMILES CC1=C[C@H]2C(=O)O[C@H]3C[C@@H](C/C=C(\C)[C@@H](O)[C@@H](C)/C=C/C=C4\CO[C@H](C1=O)[C@@]42O)O[C@]1(C3)C[C@H](O)[C@H](C)[C@@H](C(C)C)O1
- H2O (WATER; mnx:WATER), H2O, charge 0, SMILES [H]O[H]
- 6,8a-Seco-6,8a-deoxy-5-oxoavermectin''2b''aglycone (MNXM6946; chebi:182619), C33H48O8, charge 0, SMILES CC1=C[C@H]2C(=O)O[C@H]3C[C@@H](C/C=C(\C)[C@@H](O)[C@@H](C)/C=C/C=C(\C)[C@]2(O)CC1=O)O[C@]1(C3)C[C@H](O)[C@H](C)[C@@H](C(C)C)O1
- O2 (MNXM735438; chebi:15379), O2, charge 0, SMILES O=O
- NADPH (MNXM738702; chebi:57783), C21H26N7O17P3, charge -4, SMILES NC(=O)C1=CN([C@@H]2O[C@H](COP(=O)([O-])OP(=O)([O-])OC[C@H]3O[C@@H](N4C=NC5=C4N=CN=C5N)[C@H](OP(=O)([O-])[O-])[C@@H]3O)[C@@H](O)[C@H]2O)C=CC1

The same reaction in each source database:
- KEGG: 6,8a-Seco-6,8a-deoxy-5-oxoavermectin ''2b'' aglycone + NADPH + Oxygen <=> 5-Oxoavermectin ''2b'' aglycone + NADP+ + H2O
- ModelSEED: NADPH + O2 + 6,8a-Seco-6,8a-deoxy-5-oxoavermectin ''2b'' aglycone = H2O + NADP + H+ + 5-Oxoavermectin ''2b'' aglycone

Names: R06468
EC numbers: 1.14.-.-
Source identifiers: KEGG R06468, ModelSEED rxn04329
MetaNetX MNXR110273
